MNXR206592: reaction in the MetaNetX namespace

Reaction: 5-nitro-gama-tocopherol + H2O = H(+) + peroxynitrite + gamma-tocopherol
Mass and charge balanced.
Compounds:
- 5-nitro-gama-tocopherol (MNXM1560429; vmhM:CE5986), C28H47NO4, charge 0, SMILES CC1=C(O)C([N+](=O)[O-])=C2CCC(C)(CCCC(C)CCCC(C)CCCC(C)C)OC2=C1C
- H2O (WATER; mnx:WATER), H2O, charge 0, SMILES [H]O[H]
- H(+) (MNXM1; mnx:PROTON), H, charge 1, SMILES [H+]
- peroxynitrite (MNXM6378; chebi:25941), NO3, charge -1, SMILES O=NO[O-]
- gamma-tocopherol (MNXM733034; chebi:18185), C28H48O2, charge 0, SMILES CC1=C(O)C=C2CC[C@@](C)(CCC[C@H](C)CCC[C@H](C)CCCC(C)C)OC2=C1C

The same reaction in each source database:
- VMH RE2948C: h + gamma-tocopherol + peroxynitrite => Water + 5-nitro-gama-tocopherol
